BRD3: innate immunity interactions
Curated in InnateDB. Organism: Homo sapiens.

APP physically associates with BRD3 (physical association). protein array, PMID 21832049